Review of Duhuo Jisheng decoction mechanisms in intervertebral disc degeneration in vitro and animal studies
A review of Duhuo Jisheng decoction mechanisms in intervertebral disc degeneration in vitro and animal studies. Daqian Zhou, et al. J Orthop Surg Res. 2023;18:436. PMC10273736, F2

Schematic diagram of the NF-κB signaling pathway and its associated mechanisms. Factors such as IL-1β and TNF-α are used as promoters that mediate signal expression, leading to the expression of inflammatory proteins such as IL-18, IL-1β, COX-2, MMP and other inflammatory factors. and mediates the degradation of extracellular matrix and the death of NPCs

Possible Homo sapiens genes, matched automatically to the figure's text: LAT, BCR, SYK, BLNK, MYD88, TRAF6, ATM, XIAP, CYLD, EDAR, TRAF3, TRIM25, MT-CO2, LBP, CD14, TIRAP, IRAK4, IRAK1, TLR4, CNTF, NGF, EGF, TRAF2, LTA, LTB
